# SN38 glucuronide
KEGG compound C11376
Also called: SN-38G

[Properties]
* Formula: C28H28N2O11
* Exact mass: 568.1693
* Mol weight: 568.53

[Reactions]
* SN-38 + UDP-glucuronate <=> SN38 glucuronide + UDP (R08259, EC 2.4.1.17)
* SN38 glucuronide + H2O <=> SN-38 + D-Glucuronate (R08260, EC 3.2.1.31)

[Pathways]
* Drug metabolism - other enzymes (map00983)

[Cross-references]
* PubChem: 13550
* ChEBI: 8990
* J-GLOBAL: J2.774.245I
